A compound

[Properties]
- Formula: C15H12F3NO4
- Exact mass: 327.0718
- Mol weight: 327.25

[Classification]
- Pesticides > Obsolete pesticides > Herbicides > Phenoxy herbicides

Name of this compound: Fluazifop
KEGG compound C18527

[Cross-references]
- CAS: 69335-91-7
- PubChem: 124489201
- ChEBI: 81805
